Organism: Homo sapiens

Ligands in cell-cell communication lists:
1. GDF11 (Growth/differentiation factor 11): listed by CellChatDB v2, CellPhoneDB v5, ICELLNET v2; GDF signalling; secreted signaling; KEGG: hsa04350; Signaling by Growth differentiation factor; ligand-receptor; Cytokine: TGF; PMID 22710174, 16845371, 12414726
2. MSTN (Growth/differentiation factor 8): listed by CellChatDB v2, CellPhoneDB v5; MSTN signalling; secreted signaling; KEGG: hsa04060; Signaling by Growth differentiation factor; ligand-receptor; PMID 22710174

Receptor: TGFBR1+ACVR2A